Folate metabolic pathway
A case-parent triad assessment of folate metabolic genes and the risk of childhood acute lymphoblastic leukemia. Philip J. Lupo, et al. Cancer Causes Control. ;23(11):1797-1803. PMC3472623, F1

Folate metabolic pathway. Genes included in the analysis are represented in grey circles. Abbreviations: betaine-homocysteine S-methyltransferase (BHMT), dihydrofolate reductase (DHFR), methylenetetrahydrofolate reductase (MTHFR), 5-methyltetrahydrofolate-homocysteine methyltransferase (MTR), 5-methyltetrahydrofolate-homocysteine methyltransferase reductase (MTRR), and thymidylate synthetase (TYMS).

Automatic matches of the figure's words to Homo sapiens gene names (unchecked): MTHFR, BHMT, MTR, MTRR, TYMS, DHFR
